Cell Envelope Biosynthesis in Salmonella pan-reactome (part 1 of 2)
Subsystem of iYS1720, a genome-scale metabolic model of Salmonella pan-reactome. It holds 153 reactions and 83 genes.

- Ethanolamine -> Acetaldehyde + Ammonium in the cytosol. Ethanolamine ammonia-lyase (EC 4.3.1.7), encoded by EutC [STM2457] and EutB [STM2458]. Rhea 15313, 15314; KEGG R00749; MetaNetX MNXR97968.
- ATP [cytosol] + CoA [cytosol] + Decanoate (n-C10:0) [periplasm] + H+ [periplasm] -> AMP [cytosol] + Decanoyl-CoA (n-C10:0CoA) [cytosol] + H+ [cytosol] + Diphosphate [cytosol]. Fatty-acid-CoA ligase (decanoate transport via vectoral Co-A coupling), encoded by FadD [STM1818] or YdiD [STM1350]. MetaNetX MNXR99142.
- Decanoyl-CoA (n-C10:0CoA) + H2O -> CoA + Decanoate (n-C10:0) + H+ in the cytosol. Fatty-acid-CoA thioesterase (decanoate) (EC 3.1.2.2), encoded by TesB [STM0464]. MetaNetX MNXR99127.
- Acyl carrier protein + ATP + Decanoate (n-C10:0) -> AMP + Decanoyl-ACP (n-C10:0ACP) + Diphosphate in the cytosol. Acyl-[acyl-carrier-protein] synthetase  (n-C10:0) (EC 6.2.1.20), encoded by Aas [STM3010] and AcpP [STM1196]. MetaNetX MNXR95147.
- Decanoyl-ACP (n-C10:0ACP) + H+ + Malonyl-[acyl-carrier protein] -> 3-Oxododecanoyl-[acyl-carrier protein] + Acyl carrier protein + CO2 in the cytosol. 3-oxoacyl-[acyl-carrier-protein] synthase (n-C12:0) (EC 2.3.1.86), encoded by FabB [STM2378] or FabF [STM1197]. MetaNetX MNXR94955.
- 3-Oxododecanoyl-[acyl-carrier protein] + H+ + NADPH <-> (R)-3-Hydroxydodecanoyl-[acyl-carrier protein] + NADP+ in the cytosol. 3-oxoacyl-[acyl-carrier-protein] reductase (n-C12:0) (EC 2.3.1.86, 2.3.1.-, 2.3.1.85, 1.1.1.100), encoded by FabG [STM1195]. KEGG R04964; MetaNetX MNXR94942.
- (R)-3-Hydroxydodecanoyl-[acyl-carrier protein] -> H2O + Trans-Dodec-2-enoyl-[acyl-carrier protein] in the cytosol. 3-hydroxyacyl-[acyl-carrier-protein] dehydratase (n-C12:0) (EC 2.3.1.85, 4.2.1.58, 4.2.1.60, 2.3.1.86, 4.2.1.61, 4.2.1.59, 2.3.1.-), encoded by FabA [STM1067] or FabZ [STM0227]. KEGG R04965; MetaNetX MNXR94877.
- H+ + NADH + Trans-Dodec-2-enoyl-[acyl-carrier protein] -> Dodecanoyl-ACP (n-C12:0ACP) + NAD+ in the cytosol. Enoyl-[acyl-carrier-protein] reductase (NADH) (n-C12:0) (EC 2.3.1.-), encoded by FabI [STM1700]. MetaNetX MNXR97847.
- Dodecanoyl-ACP (n-C12:0ACP) + H+ + Malonyl-[acyl-carrier protein] -> 3-Oxotetradecanoyl-[acyl-carrier protein] + Acyl carrier protein + CO2 in the cytosol. 3-oxoacyl-[acyl-carrier-protein] synthase (n-C14:0) (EC 2.3.1.86), encoded by FabB [STM2378] or FabF [STM1197]. MetaNetX MNXR94957.
- 3-Oxotetradecanoyl-[acyl-carrier protein] + H+ + NADPH <-> (R)-3-Hydroxytetradecanoyl-[acyl-carrier protein] + NADP+ in the cytosol. 3-oxoacyl-[acyl-carrier-protein] reductase (n-C14:0) (EC 2.3.1.86, 2.3.1.-, 2.3.1.85, 1.1.1.100), encoded by FabG [STM1195]. KEGG R04566; MetaNetX MNXR94944.
- (R)-3-Hydroxytetradecanoyl-[acyl-carrier protein] -> H2O + Trans-Tetradec-2-enoyl-[acyl-carrier protein] in the cytosol. 3-hydroxyacyl-[acyl-carrier-protein] dehydratase (n-C14:0) (EC 2.3.1.85, 2.3.1.86, 4.2.1.61, 4.2.1.59, 2.3.1.-), encoded by FabA [STM1067] or FabZ [STM0227]. KEGG R04568; MetaNetX MNXR94879.
- H+ + NADH + Trans-Tetradec-2-enoyl-[acyl-carrier protein] -> Myristoyl-ACP (n-C14:0ACP) + NAD+ in the cytosol. Enoyl-[acyl-carrier-protein] reductase (NADH) (n-C14:0) (EC 2.3.1.-), encoded by FabI [STM1700]. MetaNetX MNXR97851.
- H+ + Malonyl-[acyl-carrier protein] + Myristoyl-ACP (n-C14:0ACP) -> 3-Oxohexadecanoyl-[acyl-carrier protein] + Acyl carrier protein + CO2 in the cytosol. 3-oxoacyl-[acyl-carrier-protein] synthase (n-C16:0) (EC 2.3.1.86), encoded by FabB [STM2378] or FabF [STM1197]. MetaNetX MNXR94959.
- 3-Oxohexadecanoyl-[acyl-carrier protein] + H+ + NADPH <-> R-3-hydroxypalmitoyl-[acyl-carrier protein] + NADP+ in the cytosol. 3-oxoacyl-[acyl-carrier-protein] reductase (n-C16:0) (EC 2.3.1.86, 2.3.1.-, 2.3.1.85, 1.1.1.100), encoded by FabG [STM1195]. KEGG R04543; MetaNetX MNXR94946.
- R-3-hydroxypalmitoyl-[acyl-carrier protein] -> H2O + Trans-Hexadec-2-enoyl-[acyl-carrier protein] in the cytosol. 3-hydroxyacyl-[acyl-carrier-protein] dehydratase (n-C16:0) (EC 2.3.1.85, 2.3.1.86, 4.2.1.61, 4.2.1.59, 2.3.1.-), encoded by FabA [STM1067] or FabZ [STM0227]. KEGG R04544; MetaNetX MNXR94881.
- H+ + NADH + Trans-Hexadec-2-enoyl-[acyl-carrier protein] -> NAD+ + Palmitoyl-ACP (n-C16:0ACP) in the cytosol. Enoyl-[acyl-carrier-protein] reductase (NADH) (n-C16:0) (EC 1.3.1.9), encoded by FabI [STM1700]. MetaNetX MNXR97855.
- H+ + Malonyl-[acyl-carrier protein] + Palmitoyl-ACP (n-C16:0ACP) -> 3-Oxooctadecanoyl-[acyl-carrier protein] + Acyl carrier protein + CO2 in the cytosol. 3-oxoacyl-[acyl-carrier-protein] synthase (n-C18:0) (EC 2.3.1.41), encoded by FabF [STM1197] or FabB [STM2378]. MetaNetX MNXR94961.
- 3-Oxooctadecanoyl-[acyl-carrier protein] + H+ + NADPH <-> (R)-3-Hydroxyoctadecanoyl-[acyl-carrier protein] + NADP+ in the cytosol. 3-oxoacyl-[acyl-carrier-protein] reductase (n-C18:0) (EC 1.1.1.100), encoded by FabG [STM1195]. MetaNetX MNXR94948.
- (R)-3-Hydroxyoctadecanoyl-[acyl-carrier protein] -> H2O + Trans-octadec-2-enoyl-[acyl-carrier protein] in the cytosol. 3-hydroxyacyl-[acyl-carrier-protein] dehydratase (n-C18:0) (EC 4.2.1.61, 4.2.1.-, 2.3.1.-), encoded by FabA [STM1067] or FabZ [STM0227]. KEGG R07764; MetaNetX MNXR94883.
- H+ + NADH + Trans-octadec-2-enoyl-[acyl-carrier protein] -> NAD+ + Octadecanoyl-ACP (n-C18:0ACP) in the cytosol. Enoyl-[acyl-carrier-protein] reductase (NADH) (n-C18:0) (EC 1.3.1.9), encoded by FabI [STM1700]. MetaNetX MNXR97859.
- H+ + NADPH + Trans-octadec-2-enoyl-[acyl-carrier protein] -> NADP+ + Octadecanoyl-ACP (n-C18:0ACP) in the cytosol. Enoyl-[acyl-carrier-protein] reductase (NADPH) (n-C18:0) (EC 1.3.1.10), encoded by FabI [STM1700]. MetaNetX MNXR97860.
- Acyl carrier protein + ATP + Tetradecanoate (n-C14:0) -> AMP + Myristoyl-ACP (n-C14:0ACP) + Diphosphate in the cytosol. Acyl-[acyl-carrier-protein] synthetase (n-C14:0) (EC 6.2.1.20), encoded by Aas [STM3010] and AcpP [STM1196]. MetaNetX MNXR95138.
- H2O + Myristoyl-ACP (n-C14:0ACP) -> Acyl carrier protein + H+ + Tetradecanoate (n-C14:0) in the cytosol. Fatty-acyl-ACP hydrolase (EC 3.1.2.14), encoded by YajB [STM0403]. MetaNetX MNXR99089.
- Acyl carrier protein + ATP + Tetradecenoate (n-C14:1) -> AMP + Diphosphate + Cis-tetradec-7-enoyl-[acyl-carrier protein] (n-C14:1) in the cytosol. Acyl-[acyl-carrier-protein] synthetase  (n-C14:1) (EC 6.2.1.20), encoded by Aas [STM3010] and AcpP [STM1196]. MetaNetX MNXR95141.
- H+ + Malonyl-[acyl-carrier protein] + Cis-tetradec-7-enoyl-[acyl-carrier protein] (n-C14:1) -> 3-oxo-cis-palm-9-eoyl-[acyl-carrier protein] + Acyl carrier protein + CO2 in the cytosol. 3-oxoacyl-[acyl-carrier-protein] synthase (n-C16:1) (EC 2.3.1.41), encoded by FabB [STM2378]. MetaNetX MNXR94960.
- 3-oxo-cis-palm-9-eoyl-[acyl-carrier protein] + H+ + NADPH -> (R)-3-hydroxy-cis-palm-9-eoyl-[acyl-carrier protein] + NADP+ in the cytosol. 3-oxoacyl-[acyl-carrier-protein] reductase (n-C16:1) (EC 1.1.1.100), encoded by FabG [STM1195]. MetaNetX MNXR94947.
- (R)-3-hydroxy-cis-palm-9-eoyl-[acyl-carrier protein] -> H2O + Trans-3-cis-9-palmitoleoyl-[acyl-carrier protein] in the cytosol. 3-hydroxyacyl-[acyl-carrier-protein] dehydratase (n-C16:1) (EC 4.2.1.61), encoded by FabZ [STM0227] or FabA [STM1067]. MetaNetX MNXR94882.
- H+ + NADH + Trans-3-cis-9-palmitoleoyl-[acyl-carrier protein] -> Cis-hexadec-9-enoyl-[acyl-carrier protein] (n-C16:1) + NAD+ in the cytosol. Enoyl-[acyl-carrier-protein] reductase (NADH) (n-C16:1) (EC 1.3.1.9), encoded by FabI [STM1700]. MetaNetX MNXR97857.
- H+ + Cis-hexadec-9-enoyl-[acyl-carrier protein] (n-C16:1) + Malonyl-[acyl-carrier protein] -> 3-oxo-cis-vacc-11-enoyl-[acyl-carrier protein] + Acyl carrier protein + CO2 in the cytosol. 3-oxoacyl-[acyl-carrier-protein] synthase (n-C18:1) (EC 2.3.1.179), encoded by FabF [STM1197]. MetaNetX MNXR94962.
- 3-oxo-cis-vacc-11-enoyl-[acyl-carrier protein] + H+ + NADPH -> (R)-3-hydroxy-cis-vacc-11-enoyl-[acyl-carrier protein] + NADP+ in the cytosol. 3-oxoacyl-[acyl-carrier-protein] reductase (n-C18:1) (EC 1.1.1.100), encoded by FabG [STM1195]. MetaNetX MNXR94949.
- (R)-3-hydroxy-cis-vacc-11-enoyl-[acyl-carrier protein] -> H2O + Trans-3-cis-11-vacceoyl-[acyl-carrier protein] in the cytosol. 3-hydroxyacyl-[acyl-carrier-protein] dehydratase (n-C18:1) (EC 4.2.1.61), encoded by FabZ [STM0227] or FabA [STM1067]. MetaNetX MNXR94884.
- H+ + NADH + Trans-3-cis-11-vacceoyl-[acyl-carrier protein] -> NAD+ + Cis-octadec-11-enoyl-[acyl-carrier protein] (n-C18:1) in the cytosol. Enoyl-[acyl-carrier-protein] reductase (NADH) (n-C18:1) (EC 1.3.1.9), encoded by FabI [STM1700]. MetaNetX MNXR97861.
- H+ + NADPH + Trans-3-cis-11-vacceoyl-[acyl-carrier protein] -> NADP+ + Cis-octadec-11-enoyl-[acyl-carrier protein] (n-C18:1) in the cytosol. Enoyl-[acyl-carrier-protein] reductase (NADPH) (n-C18:1) (EC 1.3.1.10), encoded by FabI [STM1700]. MetaNetX MNXR97862.
- Acyl carrier protein + ATP + Hexadecanoate (n-C16:0) -> AMP + Palmitoyl-ACP (n-C16:0ACP) + Diphosphate in the cytosol. Acyl-[acyl-carrier-protein] synthetase  (n-C16:0) (EC 6.2.1.20), encoded by Aas [STM3010] and AcpP [STM1196]. MetaNetX MNXR95142.
- H2O + Palmitoyl-ACP (n-C16:0ACP) -> Acyl carrier protein + H+ + Hexadecanoate (n-C16:0) in the cytosol. Fatty-acyl-ACP hydrolase (EC 3.1.2.14), encoded by YajB [STM0403]. MetaNetX MNXR99097.
- Acyl carrier protein + ATP + Hexadecenoate (n-C16:1) -> AMP + Cis-hexadec-9-enoyl-[acyl-carrier protein] (n-C16:1) + Diphosphate in the cytosol. Acyl-[acyl-carrier-protein] synthetase  (n-C16:1), encoded by Aas [STM3010] and AcpP [STM1196]. MetaNetX MNXR95143.
- H2O + Cis-hexadec-9-enoyl-[acyl-carrier protein] (n-C16:1) -> Acyl carrier protein + H+ + Hexadecenoate (n-C16:1) in the cytosol. Fatty-acyl-ACP hydrolase (EC 3.1.2.14), encoded by YajB [STM0403]. MetaNetX MNXR99103.
- Acyl carrier protein + ATP + Octadecenoate (n-C18:1) -> AMP + Cis-octadec-11-enoyl-[acyl-carrier protein] (n-C18:1) + Diphosphate in the cytosol. Acyl-[acyl-carrier-protein] synthetase  (n-C18:1), encoded by Aas [STM3010] and AcpP [STM1196]. MetaNetX MNXR95144.
- Acyl carrier protein + ATP + Octadecanoate (n-C18:0) -> AMP + Octadecanoyl-ACP (n-C18:0ACP) + Diphosphate in the cytosol. Acyl-[acyl-carrier-protein] synthetase  (n-C18:0) (EC 6.2.1.20), encoded by Aas [STM3010] and AcpP [STM1196]. MetaNetX MNXR95145.
- Acyl carrier protein + ATP + Dodecanoate (n-C12:0) -> AMP + Dodecanoyl-ACP (n-C12:0ACP) + Diphosphate in the cytosol. Acyl-[acyl-carrier-protein] synthetase  (n-C12:0) (EC 6.2.1.), encoded by Aas [STM3010] and AcpP [STM1196]. MetaNetX MNXR95146.
- Dodecanoyl-ACP (n-C12:0ACP) + H2O -> Acyl carrier protein + Dodecanoate (n-C12:0) + H+ in the cytosol. Fatty-acyl-ACP hydrolase (EC 3.1.2.21), encoded by YajB [STM0403]. MetaNetX MNXR99087.
- Acyl carrier protein + ATP + Octanoate (n-C8:0) -> AMP + Octanoyl-ACP (n-C8:0ACP) + Diphosphate in the cytosol. Acyl-[acyl-carrier-protein] synthetase  (n-C8:0) (EC 6.2.1.), encoded by Aas [STM3010] and AcpP [STM1196]. MetaNetX MNXR95148.
- H+ + Malonyl-[acyl-carrier protein] + Octanoyl-ACP (n-C8:0ACP) -> 3-Oxodecanoyl-[acyl-carrier protein] + Acyl carrier protein + CO2 in the cytosol. 3-oxoacyl-[acyl-carrier-protein] synthase (n-C10:0) (EC 2.3.1.86), encoded by FabB [STM2378] or FabF [STM1197]. MetaNetX MNXR94954.
- 3-Oxodecanoyl-[acyl-carrier protein] + H+ + NADPH <-> (R)-3-Hydroxydecanoyl-[acyl-carrier protein] + NADP+ in the cytosol. 3-oxoacyl-[acyl-carrier-protein] reductase (n-C10:0) (EC 2.3.1.86, 2.3.1.-, 2.3.1.85, 1.1.1.100), encoded by FabG [STM1195]. KEGG R04534; MetaNetX MNXR94941.
- (R)-3-Hydroxydecanoyl-[acyl-carrier protein] -> H2O + Trans-Dec-2-enoyl-[acyl-carrier protein] in the cytosol. 3-hydroxyacyl-[acyl-carrier-protein] dehydratase (n-C10:0) (EC 2.3.1.85, 4.2.1.58, 4.2.1.60, 2.3.1.86, 4.2.1.61, 4.2.1.59, 2.3.1.-), encoded by FabA [STM1067] or FabZ [STM0227]. KEGG R04535; MetaNetX MNXR94876.
- Trans-Dec-2-enoyl-[acyl-carrier protein] <-> Cis-dec-3-enoyl-[acyl-carrier protein] (n-C10:1) in the cytosol. Trans-2-decenoyl-ACP isomerase, encoded by FabA [STM1067]. MetaNetX MNXR104659.
- Cis-dec-3-enoyl-[acyl-carrier protein] (n-C10:1) + H+ + Malonyl-[acyl-carrier protein] -> 3-oxo-cis-dodec-5-enoyl-[acyl-carrier protein] + Acyl carrier protein + CO2 in the cytosol. 3-oxoacyl-[acyl-carrier-protein] synthase (n-C12:1) (EC 2.3.1.41), encoded by FabB [STM2378]. MetaNetX MNXR94956.
- 3-oxo-cis-dodec-5-enoyl-[acyl-carrier protein] + H+ + NADPH -> (R)-3-hydroxy-cis-dodec-5-enoyl-[acyl-carrier protein] + NADP+ in the cytosol. 3-oxoacyl-[acyl-carrier-protein] reductase (n-C12:1) (EC 1.1.1.100), encoded by FabG [STM1195]. MetaNetX MNXR94943.
- (R)-3-hydroxy-cis-dodec-5-enoyl-[acyl-carrier protein] -> H2O + Trans-3-cis-5-dodecenoyl-[acyl-carrier protein] in the cytosol. 3-hydroxyacyl-[acyl-carrier-protein] dehydratase (n-C12:1) (EC 4.2.1.61), encoded by FabZ [STM0227] or FabA [STM1067]. MetaNetX MNXR94878.
- H+ + NADH + Trans-3-cis-5-dodecenoyl-[acyl-carrier protein] -> Cis-dodec-5-enoyl-[acyl-carrier protein] (n-C12:1) + NAD+ in the cytosol. Enoyl-[acyl-carrier-protein] reductase (NADH) (n-C12:1) (EC 1.3.1.9), encoded by FabI [STM1700]. MetaNetX MNXR97849.
- Cis-dodec-5-enoyl-[acyl-carrier protein] (n-C12:1) + H+ + Malonyl-[acyl-carrier protein] -> 3-oxo-cis-myristol-7-eoyl-[acyl-carrier protein] + Acyl carrier protein + CO2 in the cytosol. 3-oxoacyl-[acyl-carrier-protein] synthase (n-C14:1) (EC 2.3.1.41), encoded by FabB [STM2378]. MetaNetX MNXR94958.
- 3-oxo-cis-myristol-7-eoyl-[acyl-carrier protein] + H+ + NADPH -> (R)-3-hydroxy-cis-myristol-7-eoyl-[acyl-carrier protein] + NADP+ in the cytosol. 3-oxoacyl-[acyl-carrier-protein] reductase (n-C14:1) (EC 1.1.1.100), encoded by FabG [STM1195]. MetaNetX MNXR94945.
- (R)-3-hydroxy-cis-myristol-7-eoyl-[acyl-carrier protein] -> H2O + Trans-3-cis-7-myristoleoyl-[acyl-carrier protein] in the cytosol. 3-hydroxyacyl-[acyl-carrier-protein] dehydratase (n-C14:1) (EC 4.2.1.61), encoded by FabA [STM1067] or FabZ [STM0227]. MetaNetX MNXR94880.
- H+ + NADH + Trans-3-cis-7-myristoleoyl-[acyl-carrier protein] -> NAD+ + Cis-tetradec-7-enoyl-[acyl-carrier protein] (n-C14:1) in the cytosol. Enoyl-[acyl-carrier-protein] reductase (NADH) (n-C14:1) (EC 1.3.1.9), encoded by FabI [STM1700]. MetaNetX MNXR97853.
- H2O + Cis-tetradec-7-enoyl-[acyl-carrier protein] (n-C14:1) -> Acyl carrier protein + H+ + Tetradecenoate (n-C14:1) in the cytosol. Fatty-acyl-ACP hydrolase (EC 3.1.2.14), encoded by YajB [STM0403]. MetaNetX MNXR99093.
- H+ + NADPH + Trans-3-cis-7-myristoleoyl-[acyl-carrier protein] -> NADP+ + Cis-tetradec-7-enoyl-[acyl-carrier protein] (n-C14:1) in the cytosol. Enoyl-[acyl-carrier-protein] reductase (NADPH) (n-C14:1) (EC 1.3.1.10), encoded by FabI [STM1700]. MetaNetX MNXR97854.
- H+ + NADPH + Trans-3-cis-5-dodecenoyl-[acyl-carrier protein] -> Cis-dodec-5-enoyl-[acyl-carrier protein] (n-C12:1) + NADP+ in the cytosol. Enoyl-[acyl-carrier-protein] reductase (NADPH) (n-C12:1) (EC 1.3.1.10), encoded by FabI [STM1700]. MetaNetX MNXR97850.
- H+ + NADH + Trans-Dec-2-enoyl-[acyl-carrier protein] -> Decanoyl-ACP (n-C10:0ACP) + NAD+ in the cytosol. Enoyl-[acyl-carrier-protein] reductase (NADH) (n-C10:0) (EC 2.3.1.-), encoded by FabI [STM1700]. MetaNetX MNXR97845.
- Decanoyl-ACP (n-C10:0ACP) + H2O -> Acyl carrier protein + Decanoate (n-C10:0) + H+ in the cytosol. Fatty-acyl-ACP hydrolase (EC 3.1.2.21), encoded by YajB [STM0403]. MetaNetX MNXR99086.
- H+ + NADPH + Trans-Dec-2-enoyl-[acyl-carrier protein] -> Decanoyl-ACP (n-C10:0ACP) + NADP+ in the cytosol. Enoyl-[acyl-carrier-protein] reductase (NADPH) (n-C10:0) (EC 2.3.1.86), encoded by FabI [STM1700]. MetaNetX MNXR97846.
- H2O + Octanoyl-ACP (n-C8:0ACP) -> Acyl carrier protein + H+ + Octanoate (n-C8:0) in the cytosol. Fatty-acyl-ACP hydrolase (EC 3.1.2.21), encoded by YajB [STM0403]. MetaNetX MNXR99125.
- H+ + NADPH + Trans-3-cis-9-palmitoleoyl-[acyl-carrier protein] -> Cis-hexadec-9-enoyl-[acyl-carrier protein] (n-C16:1) + NADP+ in the cytosol. Enoyl-[acyl-carrier-protein] reductase (NADPH) (n-C16:1) (EC 1.3.1.10), encoded by FabI [STM1700]. MetaNetX MNXR97858.
- H+ + NADPH + Trans-Hexadec-2-enoyl-[acyl-carrier protein] -> NADP+ + Palmitoyl-ACP (n-C16:0ACP) in the cytosol. Enoyl-[acyl-carrier-protein] reductase (NADPH) (n-C16:0) (EC 1.3.1.10), encoded by FabI [STM1700]. MetaNetX MNXR97856.
- H+ + NADPH + Trans-Tetradec-2-enoyl-[acyl-carrier protein] -> Myristoyl-ACP (n-C14:0ACP) + NADP+ in the cytosol. Enoyl-[acyl-carrier-protein] reductase (NADPH) (n-C14:0) (EC 2.3.1.86), encoded by FabI [STM1700]. MetaNetX MNXR97852.
- H+ + NADPH + Trans-Dodec-2-enoyl-[acyl-carrier protein] -> Dodecanoyl-ACP (n-C12:0ACP) + NADP+ in the cytosol. Enoyl-[acyl-carrier-protein] reductase (NADPH) (n-C12:0) (EC 2.3.1.86), encoded by FabI [STM1700]. MetaNetX MNXR97848.
- ATP [cytosol] + CoA [cytosol] + Dodecanoate (n-C12:0) [periplasm] + H+ [periplasm] -> AMP [cytosol] + Dodecanoyl-CoA (n-C12:0CoA) [cytosol] + H+ [cytosol] + Diphosphate [cytosol]. Fatty-acid-CoA ligase (dodecanoate transport via vectoral Co-A coupling), encoded by YdiD [STM1350] or FadD [STM1818]. MetaNetX MNXR99144.
- Dodecanoyl-CoA (n-C12:0CoA) + H2O -> CoA + Dodecanoate (n-C12:0) + H+ in the cytosol. Fatty-acid-CoA thioesterase (dodecanoate) (EC 3.1.2.2), encoded by TesB [STM0464]. MetaNetX MNXR99128.
- ATP [cytosol] + CoA [cytosol] + H+ [periplasm] + Tetradecanoate (n-C14:0) [periplasm] -> AMP [cytosol] + H+ [cytosol] + Diphosphate [cytosol] + Tetradecanoyl-CoA (n-C14:0CoA) [cytosol]. Fatty-acid-CoA ligase (tetradecanoate transport via vectoral Co-A coupling), encoded by FadD [STM1818] or YdiD [STM1350]. MetaNetX MNXR99147.
- H2O + Tetradecanoyl-CoA (n-C14:0CoA) -> CoA + H+ + Tetradecanoate (n-C14:0) in the cytosol. Fatty-acid-CoA thioesterase (tetradecanoate) (EC 3.1.2.2), encoded by TesB [STM0464]. MetaNetX MNXR99129.
- ATP [cytosol] + CoA [cytosol] + H+ [periplasm] + Tetradecenoate (n-C14:1) [periplasm] -> AMP [cytosol] + H+ [cytosol] + Diphosphate [cytosol] + Tetradecenoyl-CoA (n-C14:1CoA) [cytosol]. Fatty-acid-CoA ligase (tetradecenoate transport via vectoral Co-A coupling), encoded by YdiD [STM1350] or FadD [STM1818]. MetaNetX MNXR99149.
- H2O + Tetradecenoyl-CoA (n-C14:1CoA) -> CoA + H+ + Tetradecenoate (n-C14:1) in the cytosol. Fatty-acid-CoA thioesterase (tetradecenoate), encoded by TesB [STM0464]. MetaNetX MNXR99130.
- ATP [cytosol] + CoA [cytosol] + H+ [periplasm] + Hexadecanoate (n-C16:0) [periplasm] -> AMP [cytosol] + H+ [cytosol] + Palmitoyl-CoA (n-C16:0CoA) [cytosol] + Diphosphate [cytosol]. Fatty-acid-CoA ligase (hexadecanoate transport via vectoral Co-A coupling), encoded by YdiD [STM1350] or FadD [STM1818]. Rhea 51716, 51719; MetaNetX MNXR99155.
- H2O + Palmitoyl-CoA (n-C16:0CoA) -> CoA + H+ + Hexadecanoate (n-C16:0) in the cytosol. Fatty-acid-CoA thioesterase (hexadecanoate) (EC 3.1.2.22, 3.1.2.2), encoded by TesB [STM0464]. Rhea 16648, 16645; KEGG R01274; MetaNetX MNXR99131.
- ATP [cytosol] + CoA [cytosol] + H+ [periplasm] + Hexadecenoate (n-C16:1) [periplasm] -> AMP [cytosol] + H+ [cytosol] + Hexadecenoyl-CoA (n-C16:1CoA) [cytosol] + Diphosphate [cytosol]. Fatty-acid-CoA ligase (hexadecenoate transport via vectoral Co-A coupling), encoded by FadD [STM1818] or YdiD [STM1350]. MetaNetX MNXR99158.
- H2O + Hexadecenoyl-CoA (n-C16:1CoA) -> CoA + H+ + Hexadecenoate (n-C16:1) in the cytosol. Fatty-acid-CoA thioesterase (hexadecenoate), encoded by TesB [STM0464]. MetaNetX MNXR99132.